Organism: Clostridium acetobutylicum (strain ATCC 824 / DSM 792 / JCM 1419 / IAM 19013 / LMG 5710 / NBRC 13948 / NRRL B-527 / VKM B-1787 / 2291 / W)

Member: S-adenosylmethionine:tRNA ribosyltransferase-isomerase, gene queA (CA_C2283), UniProt Q97GT2, EC 2.4.99.17
  7-aminomethyl-7-carbaguanosine(34) in tRNA + S-adenosyl-L-methionine = epoxyqueuosine(34) in tRNA + adenine + L-methionine + 2 H(+) [RHEA:32155]
  Location: Cytoplasm
  Function: Transfers and isomerizes the ribose moiety from AdoMet to the 7-aminomethyl group of 7-deazaguanine (preQ1-tRNA) to give epoxyqueuosine (oQ-tRNA).
  Evidence for the pathway: by sequence model
Member: Queuine tRNA-ribosyltransferase, gene tgt (CA_C2282), UniProt Q97GT3, EC 2.4.2.29
  7-aminomethyl-7-carbaguanine + guanosine(34) in tRNA = 7-aminomethyl-7-carbaguanosine(34) in tRNA + guanine [RHEA:24104]
  Cofactors: Zn(2+)
  Function: Catalyzes the base-exchange of a guanine (G) residue with the queuine precursor 7-aminomethyl-7-deazaguanine (PreQ1) at position 34 (anticodon wobble position) in tRNAs with GU(N) anticodons (tRNA-Asp, -Asn, -His and -Tyr). Catalysis occurs through a double-displacement mechanism. The nucleophile active site attacks the C1' of nucleotide 34 to detach the guanine base from the RNA, forming a covalent enzyme-RNA intermediate. The proton acceptor active site deprotonates the incoming PreQ1, allowing a nucleophilic attack on the C1' of the ribose to form the product. After dissociation, two additional enzymatic reactions on the tRNA convert PreQ1 to queuine (Q), resulting in the hypermodified nucleoside queuosine (7-(((4,5-cis-dihydroxy-2-cyclopenten-1-yl)amino)methyl)-7-deazaguanosine).
  Evidence for the pathway: by sequence model

Pathway: tRNA-queuosine biosynthesis (trna modification) in Clostridium acetobutylicum (strain ATCC 824 / DSM 792 / JCM 1419 / IAM 19013 / LMG 5710 / NBRC 13948 / NRRL B-527 / VKM B-1787 / 2291 / W).
